ESTRADIOL MEMBRANE-INITIATED SIGNALING IN THE BRAIN MEDIATES REPRODUCTION
ESTRADIOL MEMBRANE-INITIATED SIGNALING IN THE BRAIN MEDIATES REPRODUCTION. Paul E Micevych, et al. Trends Neurosci. ;40(11):654-666. PMC5744592, F4

E2 rapidly initiates signaling through membrane associated ERα that complexes with and signals through metabotropic glutamate receptor 1a (mGluR1a). This activates a PKC pathway that stimulates the release of neuropeptide Y (NPY), which binds to the NPY-Y1 receptor (Y1R) on β-END neurons that project to the medial preoptic nucleus (MPN). NPY increases β-END transmission to inhibit lordosis through MOR activation. Simultaneously, E2 acts on membrane associated ERα and STX responsive Gq-mER signaling through PLC/PKC/PKA and PI3K/nNOS/NO pathways to decouple the opioid receptor-like receptor-1 (ORL-1). This reduces inhibitory K+ currents and increase β-END transmission to the MPN MOR to inhibiting lordosis. Later actions of E2 that rapidly facilitate lordosis activate of G protein-coupled ER (GPER) located in orphanin FQ (OFQ/N) neurons. OFQ/N binds to its receptor, ORL-1, on MPN projecting β-END neurons. Activation of ORL-1 increases potassium (K+) currents through G protein-coupled inwardly-rectifying potassium (GIRK) channels that inhibit β-END transmission, allowing lordosis to proceed. Modified from [, , ].

Candidate Homo sapiens genes, from OCR of the figure and alias matching: PIK3R6, OPRL1, PRKACG, PRKAR1B, PRKACB, PRKAR1A, PRKAR2A, PIK3CA, PIK3R5, PRKCQ, NPY, PRKACA, PRKCZ, PRKAR2B, PIK3R4, PRKD3, GPER1, NOS1, PRKCG, PIK3R3, PRKCB, PIK3CB, PRKCI, PIK3CD, ESR1, PRKCH, PRKCE, PRKCA, PIK3CG, PRKCD
